Relations of Homo sapiens MBOAT2 in Comparative Toxicogenomics Database, through Pathway Commons
Pathway Commons computed the links between genes from records about chemicals. Many just mean that two genes share a chemical or a treatment in the cited papers.

MBOAT2 has its expression controlled by TGFB1 [PMID 30165855].
MBOAT2 is affected by 17beta-estradiol [PMID 30165855]; 17beta-hydroxy-5alpha-androstan-3-one [PMID 29581250]; FR900359 [PMID 37730182]; N(alpha)-methyl-L-tryptophan [PMID 31054353]; afimoxifene [PMID 21233418]; aflatoxin B1 [PMID 27153756, 30157460]; all-trans-retinoic acid [PMID 33167477]; aristolochic acid A [PMID 33212167]; benzo[a]pyrene [PMID 27901495]; bisphenol A [PMID 31601247]; diethylstilbestrol [PMID 36621641]; doxorubicin [PMID 29803840]; estrogen [PMID 21233418]; fulvestrant [PMID 31601247]; hydroquinone [PMID 31256213]; isotretinoin [PMID 20436886]; methylparaben [PMID 31745603]; nickel atom [PMID 24768652]; sunitinib [PMID 31533062]; valproic acid [PMID 23179753, 29154799].